PPP1R16A (protein phosphatase 1, regulatory (inhibitor) subunit 16A)
Signalling relations curated in SPIKE. Organism: Homo sapiens.

- Interacts with: FSD1 (IP) [PMID 16169070]; CDH24 (IP) [PMID 16169070]; PAPSS1 (IP) [PMID 16169070]; HLA-E (Y2H) [PMID 16169070, 17145710]; PHPT1 (IP) [PMID 16169070, 16713569]; PUF60 (Y2H) [PMID 16169070]; RGMA (IP) [PMID 16169070]; IDO1 (IP) [PMID 16169070]; RFLNB (Y2H) [PMID 16169070, 17145710]; DDX27 (IP) [PMID 16169070]; TXNRD1 (IP) [PMID 16169070]; LY6H (IP) [PMID 16169070]; TRIP6 (IP) [PMID 16189514, 16713569]